GDP-N-acetyl-alpha-D-perosamine biosynthesis (MetaCyc pathway; reactions matched in BKMS-react)

1. GDP-alpha-D-mannose = GDP-4-dehydro-alpha-D-rhamnose + H2O
   enzyme: GDP-mannose 4,6-dehydratase (EC 4.2.1.47) [Homo sapiens GMDS; Mus musculus Gmds; Escherichia coli K-12 gmd; Arabidopsis thaliana GMD1, MUR1]
   note: natural substrates
   ids: KEGG R00888; MetaCyc GDPMANDEHYDRA-RXN; SABIO-RK 588; BRENDA BR426
2. acetyl-CoA + GDP-4-amino-4,6-dideoxy-alpha-D-mannose = CoA + GDP-4-acetamido-4,6-dideoxy-alpha-D-mannose
   enzyme: GDP-perosamine N-acetyltransferase (EC 2.3.1.227)
   note: natural substrates
   ids: MetaCyc RXN-14698; BRENDA BR50642
3. GDP-alpha-D-perosamine + 2-oxoglutarate = GDP-4-dehydro-alpha-D-rhamnose + L-glutamate
   enzyme: GDP-perosamine synthase (EC 2.6.1.102)
   note: natural substrates
   ids: MetaCyc RXN-8953; BRENDA BR50674
Gene names in square brackets are Swiss-Prot proteins with that EC number.